WP4521 (SBML model, repository BiGCAT-UM/imd-pathway-curation)
Converted automatically from a diagram. The converter did not recognize some arrows, so a reaction below may stand for an inhibition or another kind of link.

Glycosylation is the most common postranslational modification. Defects in this pathway lead to autosomal recessive disorders, called Congenital disorders of glycosylation (CDG). Up to date about 50 CDGs have been identified and more are expected to be discovered. This category of metabolic disorders can be divided into four basic groups depending on where the glycosylation process occurs on the molecule. The depicts pathway depicts the group of N-glycosylation. Generally, N-glycosylation processes spread over three cellular compartments - cytosol, endoplasmic reticulum and Golgi apparatus. The associated mortality rate in combination with the limited treatment options for CDG, points out the relevance for further investigations of this pathway. Disorders resulting from an enzyme defect are highlighted in pink. This pathway was inspired by Chapter 30 of the book of Blau (ISBN 3642403360 (978-3642403361)).
[-:-] Unknown node in line: BiopaxRef [-:-] Unknown node in line: BiopaxRef [-:-] Unknown node in line: BiopaxRef [-:-] Unknown node in line: BiopaxRef [-:-] Unknown node in line: BiopaxRef [-:-] Unknown node in line: BiopaxRef [-:-] Unknown node in line: BiopaxRef [-:-] Unknown node in line: BiopaxRef [-:-] Unknown node in line: BiopaxRef [-:-] Unknown node in line: BiopaxRef [-:-] Unknown node in line: BiopaxRef [-:-] Unknown node in line: BiopaxRef [-:-] Unknown node in line: BiopaxRef [-:-] Unknown node in line: BiopaxRef [-:-] Unknown node in line: BiopaxRef [-:-] Reference is invalid. Database identifier exists (29520), but no database type is set. [MODIFICATION:idf58228df] Invalid interaction type. [STIMULATION:c974d] Invalid interaction type. [ARROW:b3c47] Invalid interaction type "ARROW" as an output from reaction. [ARROW:c6f4a] Invalid interaction type "ARROW" as an output from reaction. [ARROW:cd720] Invalid interaction type "ARROW" as an output from reaction. [ARROW:fe7f8] Invalid interaction type "ARROW" as an output from reaction. [ARROW:ef7d6] Invalid interaction type "ARROW" as an output from reaction. [ARROW:af2d6] Invalid interaction type "ARROW" as an output from reaction. [ARROW:c9282] Invalid interaction type "ARROW" as an output from reaction. [ARROW:bf9e8] Invalid interaction type "ARROW" as an output from reaction. [ARROW:dd9e9] Invalid interaction type "ARROW" as an output from reaction. [ARROW:fa928] Invalid interaction type "ARROW" as an output from reaction. [ARROW:dcd59] Invalid interaction type "ARROW" as an output from reaction. [ARROW:d4f40] Invalid interaction type "ARROW" as an output from reaction. [ARROW:eabe5] Invalid interaction type "ARROW" as an output from reaction. [ARROW:e784f] Invalid interaction type "ARROW" as an output from reaction. [ARROW:b815c] Invalid interaction type "ARROW" as an output from reaction. [ARROW:f5908] Invalid interaction type "ARROW" as an output from reaction. [ARROW:bcbc8] Invalid interaction type "ARROW" as an output from reaction. [ARROW:f6156] Invalid interaction type "ARROW" as an output from reaction. [ARROW:d1152] Invalid interaction type "ARROW" as an output from reaction. [ARROW:a2c65] Invalid interaction type "ARROW" as an output from reaction. [ARROW:ff3d1] Invalid interaction type "ARROW" as an output from reaction. [ARROW:f3514] Invalid interaction type "ARROW" as an output from reaction. [ARROW:e2054] Invalid interaction type "ARROW" as an output from reaction. [ARROW:fb938] Invalid interaction type "ARROW" as an output from reaction. [ARROW:a4e29] Invalid interaction type as an input to reaction. [ARROW:f48e4] Invalid interaction type "ARROW" as an output from reaction. [Label:f2deb] Label cannot be part of reaction. Tranforming to Unknown [Label:d41a8] Label cannot be part of reaction. Tranforming to Unknown [Label:cb37d] Label cannot be part of reaction. Tranforming to Unknown [Label:c0b0f] Label cannot be part of reaction. Tranforming to Unknown [Label:ee547] Label cannot be part of reaction. Tranforming to Unknown [Label:fac05] Label cannot be part of reaction. Tranforming to Unknown [Label:e4b7d] Label cannot be part of reaction. Tranforming to Unknown [Label:d4d85] Label cannot be part of reaction. Tranforming to Unknown [Label:eb2ce] Label cannot be part of reaction. Tranforming to Unknown [Label:a1960] Label cannot be part of reaction. Tranforming to Unknown [Label:faa34] Label cannot be part of reaction. Tranforming to Unknown [Label:e046b] Label cannot be part of reaction. Tranforming to Unknown [Label:e1a30] Label cannot be part of reaction. Tranforming to Unknown [Label:e7c8f] Label cannot be part of reaction. Tranforming to Unknown [Label:ae006] Label cannot be part of reaction. Tranforming to Unknown [Label:f4406] Label cannot be part of reaction. Tranforming to Unknown [Label:d1c8e] Label cannot be part of reaction. Tranforming to Unknown [Label:e9081] Label cannot be part of reaction. Tranforming to Unknown [Label:dfc8f] Label cannot be part of reaction. Tranforming to Unknown [Label:a422d] Label cannot be part of reaction. Tranforming to Unknown [Label:a4eda] Label cannot be part of reaction. Tranforming to Unknown [HeterodimerAssociationReaction:d0abd] Reaction should contain at least 2 reactants. GraphId: d0abd [UnknownPositiveInfluenceReaction:d4f81] Reaction should contain only one reactant and one product. [UnknownPositiveInfluenceReaction:b38f9] Reaction should contain only one reactant and one product. [UnknownPositiveInfluenceReaction:ff5a2] Reaction should contain only one reactant and one product. [BiopaxReference:a0e] Publication type is not supported.

Compartments: comp_0 (size 1); Golgi Apparatus (size 1); default (size 1)

Species
- GDP-Man:Dol-Pmannosyl-
transferase-3 -deficiency: symbol species_0; in default; initial 0; OMIM:612937. Short: DPM3-CDG
- Mannosyltransferase-
1-deficiency-CDG-Ik
: symbol species_1; in default; initial 0; OMIM:608540. Short: ALGl-CDG
- Glc3Man9-GlcNac2-PP-Dol: symbol species_2; in comp_0; initial 0
- Glc2Man9-GlcNac2-Prot: symbol species_3; in comp_0; initial 0; CHEBI:59082
- ALG12: symbol species_4; in comp_0; initial 0; UniProt Q9BV10 ALG12. AKA ALG12, Mannosyltransferase 8; book label: 30.5
- Glucosyltransferase 2
deficiency (CDG-Ih): symbol species_5; in default; initial 0; OMIM:608104. Short: ALG 8-CDG
- Glucosyltransferase-1-
deficiency-CDG-Ic (CDG1c): symbol species_6; in default; initial 0; OMIM:603147. Short: ALG6-CDG
- Man3-GlcNac4-Prot: symbol species_7; in Golgi Apparatus; initial 0; CHEBI:60615
- ALG1: symbol species_8; in default; initial 0; UniProt Q9BT22 ALG1. Chitobiosyldiphosphodolichol beta-mannosyltransferase mediates the hexosyl group transfer. In Blau Book known as Mannosyltransferase 1, label: 30.9
- dolichyl 
phosphate [comp_0]: symbol species_9; initial 0; CHEBI:57683
- DPM2: symbol species_10; in default; initial 0; UniProt O94777 DPM2
- DPAGT1: symbol species_11; in default; initial 0; UniProt Q9H3H5 DPAGT1. Also known as UDP-N-acetylglucosamine-dolichyl-phosphate N-acetylglucosaminephosphotransferase, which transfers the hexosyl group. Book label: 30.8
- Oligosaccharyl-transferase
-subunit-tusc-3-deficiency : symbol species_12; in default; initial 0; OMIM:611093. Also known as MRT7, autosomal recessive mental retardation disorder Short: TiJSC3-CDG
- Dolichyl phosphate: symbol species_13; in default; initial 0; CHEBI:57683
- SiaGalMan3-GlcNac3-Prot: symbol species_14; in Golgi Apparatus; initial 0
- TUSC3: symbol species_15; in comp_0; initial 0; UniProt Q13454 TUSC3. AKA TUSC3; oligosaccharyltransferase subunit tusc 3; book label: 30.15
- SRD5A3
: symbol species_16; in default; initial 0; UniProt Q9H8P0 SRD5A3. Known as polyprenol reductase, which catalyzes reduction of the alpha-isoprene subunit of polyprenol. But also known to have steroid dehydrogenase activity. Book label:30.39
- Man4GIcNAc2-PP-Dol: symbol species_17; in default; initial 0
- beta-D-glucose: symbol species_18; in comp_0; initial 0; CHEBI:15903
- Man3GIcNAc2-PP-Dol: symbol species_19; in default; initial 0; CHEBI:132511
- ALG11: symbol species_20; in default; initial 0; UniProt Q2TAA5 ALG11. GDP-Man:Man(3)GlcNAc(2)-PP- Dol alpha-1,2-mannosyltransferase; Book label: 30.11
- Dolichol kinase deficiency - CDG - Im: symbol species_21; in default; initial 0; OMIM:610768. Short: DKl-CDG
- ALG3: symbol species_22; in default; initial 0; UniProt Q92685 ALG3. AKA ALG3, mannosyltransferase 6; Book label: 30.4 Function:"Adds the first Dol-P-Man derived mannose in an alpha-1,3 linkage to Man5GlcNAc2-PP-Dol" [https://www.uniprot.org/uniprot/Q92685]
- Man5-GlcNac2-PP-Dol: symbol species_23; in comp_0; initial 0; CHEBI:132516
- Glc3Man9-GlcNac2-Prot: symbol species_24; in comp_0; initial 0; CHEBI:132537
- dolichyl 
beta-D-mannosyl 
phosphate [default]: symbol species_25; initial 0; CHEBI:58211
- Phosphomannomutase-2-
deficiency- CDG-Ia (CDG-1a): symbol species_26; in default; initial 0; OMIM:212065. The OMIM identifer indicated in teh Blau Book (main reference) doe snot coincide with the disease but the gene/protein. Therefore the OMIM link was adjusted accordingly. Short: PMM2-CDG
- 30.16: symbol species_27; in comp_0; initial 0; UniProt Q9H0U3 MAGT1. Aka MAGT1; magnesium transporter 1
- ManGlcNAc2-PP-Dol
: symbol species_28; in default; initial 0; CHEBI:58472
- ALG9: symbol species_29; in comp_0; initial 0; UniProt Q9H6U8 ALG9. book label: 30.10
- GMPPB: symbol species_30; in default; initial 0; UniProt Q9Y5P6 GMPPB. AKA mannose-1-phosphate guanylyltransferase [https://en.wikipedia.org/wiki/Mannose-1-phosphate_guanylyltransferase]
- ALG13: symbol species_31; in default; initial 0; UniProt Q9NP73 ALG13. Labelled in UniProt as Putative bifunctional UDP-N-acetylglucosamine transferase and deubiquitinase ALG13. Found manually through RHEA identifier. This enzyme was not indicated in the Blau Book, but it catalyzes this exact reaction.
- MPI: symbol species_32; in default; initial 0; UniProt P34949 MPI. AKA MPI, phosphomannose isomerase; Book label: 30.2
- Man2GIcNAc2PP-Dol: symbol species_33; in default; initial 0; CHEBI:132510
- Dolichol: symbol species_34; in default; initial 0; CHEBI:16091. Full name in RHEA: di-trans,poly-cis-dolichol
- UDP: symbol species_35; in default; initial 0; CHEBI:58223
- dolichyl 
phosphate [default]: symbol species_36; initial 0; CHEBI:57683
- Mevalonate: symbol species_37; in default; initial 0; CHEBI:17710
- GDP-mannose: symbol species_38; in default; initial 0; CHEBI:57527
- UDP-N-acetyl
alpha-D-glucosamine : symbol species_39; in default; initial 0; CHEBI:57705
- GDP: symbol species_40; in default; initial 0; CHEBI:58189
- ALG6: symbol species_41; in comp_0; initial 0; UniProt Q9Y672 ALG6. Aka ALG6; glucosyltransferase 1; book label: 30.3
- Man9-GlcNac2-PP-Dol: symbol species_42; in comp_0; initial 0; CHEBI:132520
- Dol-P-Man: symbol species_43; in default; initial 0; CHEBI:58211
- Magnesium transporter 1
deficiency (MAGT1-CDG): symbol species_44; in default; initial 0; OMIM:300716. Short: MAGTI-CDG
- dolichyl 
beta-D-mannosyl 
phosphate [comp_0]: symbol species_45; initial 0; CHEBI:58211
- Fructose 6-phosphate: symbol species_46; in default; initial 0; CHEBI:61527
- GlcNAc-PP-Dol: symbol species_47; in default; initial 0; CHEBI:58427. In RHEA: N-acetyl-α-D-glucosaminyl-diphosphodolichol
- Polyprenol: symbol species_48; in default; initial 0; CHEBI:67132. In RHEA and UniProt known as di-trans,cis-polyprenol.
- Man8-GlcNac2-PP-Dol: symbol species_49; in comp_0; initial 0; CHEBI:132519
- GlcNAc2-PP-Dol: symbol species_50; in default; initial 0; CHEBI:57269. Aka N-acetylglucosamine
- Mannosyltransferase-8-
deficiency-CDG-Ig (CDG-1g): symbol species_51; in comp_0; initial 0; OMIM:607143. Short: ALG 12-CDG
- Gal2Man3-GlcNac4-Prot: symbol species_52; in Golgi Apparatus; initial 0
- Dol-P-Man utilization 
1 deficiency (CDG-1f): symbol species_53; in comp_0; initial 0; OMIM:609180. Short: MPDU1-CDG
- Phosphomannose-isomerase-
deficiency- CDG-Ib (CDG-1b): symbol species_54; in default; initial 0; OMIM:602579. Short: MPI-CDG
- MPDU1: symbol species_55; in comp_0; initial 0; UniProt O75352 MPDU1. AKA MPDU1; Dol-P-Man utilization 1; Book label: 30.33
- B4GALT1: symbol species_56; in Golgi Apparatus; initial 0; UniProt P15291 B4GALT1. AKA B4GALT1; beta-1,4-galactosyltransferase 1; book label: 30.34
- ALG14: symbol species_57; in default; initial 0; GeneID 199857. ALG14
- MOGS: symbol species_58; in comp_0; initial 0; UniProt Q13724 MOGS. AKA GCS1; Glucosidase 1; book label: 30.14 Function:"Cleaves the distal alpha 1,2-linked glucose residue from the Glc3Man9GlcNAc2 oligosaccharide precursor in a highly specific manner." [https://www.uniprot.org/uniprot/Q13724]
- ALG8: symbol species_59; in comp_0; initial 0; UniProt Q9BVK2 ALG8. AKA ALG8; Glucosyltransferase 2; book label: 30.6
- Man6-GlcNac2-PP-Dol: symbol species_60; in comp_0; initial 0
- Dolichol-PP: symbol species_61; in default; initial 0; CHEBI:15750. In CheBi known as Dolichol diphosphate
- Mannosyltransferase 7-9 
deficiency (CDG-II): symbol species_62; in default; initial 0; OMIM:608776. Short: ALG9-CDG
- Sia2Gal2Man3-GlcNac4-Prot: symbol species_63; in Golgi Apparatus; initial 0
- Mannosyltransferase4-
5-deficiency (ALG11-CDG-Ip): symbol species_64; in default; initial 0; OMIM:613661. Short: ALG11-CDG
- Glucosidase-1-
deficiency- CDG-IIb (CDG-2b): symbol species_65; in default; initial 0; OMIM:606056. Short: GCS1-CDG
- Steroid 5 alpha-reductase 2 deficiency: symbol species_66; in default; initial 0; OMIM:612379. Short: SRDSA3-CDG
- GlcMan9-GlcNac2-PP-Dol: symbol species_67; in comp_0; initial 0; CHEBI:132521
- Mannosyltransferase-
2-deficiency-CDG-Ii: symbol species_68; in default; initial 0; OMIM:entry607906. Short: ALG 2-CDG
- MGAT2: symbol species_69; in Golgi Apparatus; initial 0; UniProt Q10469 MGAT2. AKA MGAT2; N-acetylglucosaminyltransferase 2; book label: 30.13 Function"Plays an essential role in protein N-glycosylation. Catalyzes the transfer of N-acetylglucosamine (GlcNAc) onto the free terminal mannose moiety in the core structure of the nascent N-linked glycan chain, giving rise to the second branch in complex glycans." [https://www.uniprot.org/uniprot/Q10469]
- Mannose 6-Phosphate: symbol species_70; in default; initial 0; CHEBI:58735
- GDP-Man:Dol-P mannosyltransferase 
subunit 1 deficiency-CDG Ie (CDG-1e): symbol species_71; in default; initial 0; OMIM:608799. Short: DPM1-CDG
- Mannosyltransferase6 
deficiency (CDG-Ic): symbol species_72; in default; initial 0; OMIM:601110. Short: ALG3-CDG
- Glc2Man9-GlcNac2-PP-Dol: symbol species_73; in comp_0; initial 0; CHEBI:132522
- DPM3: symbol species_74; in default; initial 0; UniProt Q9P2X0 DPM3. AKA DPM3, GDP-Man:Dol-P mannosyltransferase 3; book label: 30.32 "Stabilizer subunit of the dolichol-phosphate mannose (DPM) synthase complex; tethers catalytic subunit DPM1 to the ER" [https://www.uniprot.org/uniprot/Q9P2X0]
- Dolichol phosphate: symbol species_75; in default; initial 0; CHEBI:57683. In RHEA stated as dolichyl phosphate, and in this reaction it results in a -2 charge.
- Man3-GlcNac3-Prot: symbol species_76; in Golgi Apparatus; initial 0; CHEBI:60615
- DOLK: symbol species_77; in default; initial 0; UniProt Q9UPQ8 DOLK. Dolichol kinase, Book label: 30.38
- DPM1: symbol species_78; in default; initial 0; UniProt O60762 DPM1. AKA DPM1, GDP-Man:Dol-P mannosyltransferase subunit 1; book label: 30.31
- PMM2: symbol species_79; in default; initial 0; UniProt O15305 PMM2. AKA PMM, phosphomannomutase 2; book label: 30.1
- Man5GIcNAc2-PP-Dol: symbol species_80; in default; initial 0; CHEBI:132515
- ALG2: symbol species_81; in default; initial 0; UniProt Q9H553 ALG2. Alpha-1,3/1,6- mannosyltransferase ALG2; Book label: 30.7
- Beta-1,4-galactosyltransferase-
1-deficiency-CDG-IId (CDG-2d): symbol species_82; in default; initial 0; OMIM:607091. Short: B4GALT1-CDG
- UDP-GlcNac:Dol-P-GlcNac-
P-transferase deficiency - Ij
: symbol species_83; in default; initial 0; OMIM:608093. Short: DPAGTl-CDG
- Man7-GlcNac2-PP-Dol: symbol species_84; in comp_0; initial 0; CHEBI:132517
- Mannose 1-phosphate: symbol species_85; in default; initial 0; CHEBI:58409
- N-acetylglucosaminyltransferase 2
deficiency (CDG-IIa): symbol species_86; in default; initial 0; OMIM:212066. Short: MGAT2-CDG

Reactions
1. f95ef (biochemical reaction): Man2GIcNAc2PP-Dol => Man3GIcNAc2-PP-Dol
2. bf94d (biochemical reaction): Mevalonate => Polyprenol
   rhea 54384
3. f50a5 (catalysis): 30.16 => Magnesium transporter 1
deficiency (MAGT1-CDG)
   PMID 23871722
4. ef0fc (biochemical reaction): Man4GIcNAc2-PP-Dol => Man5GIcNAc2-PP-Dol + Mannosyltransferase4-
5-deficiency (ALG11-CDG-Ip)
   catalyst: ALG11
   rhea 29524
5. a3c2a (biochemical reaction): Man8-GlcNac2-PP-Dol + dolichyl 
beta-D-mannosyl 
phosphate [comp_0] => Man9-GlcNac2-PP-Dol + Mannosyltransferase 7-9 
deficiency (CDG-II) + dolichyl 
phosphate [comp_0]
   catalyst: ALG9
   rhea 29540, PMID 15148656, PMID 15987956, PMID 15945070
6. b38f9: GDP-mannose + Dolichyl phosphate => Dol-P-Man + GDP + GDP-Man:Dol-P mannosyltransferase 
subunit 1 deficiency-CDG Ie (CDG-1e)
   catalyst: DPM1
   rhea 21185
7. idf58228df: ALG14 => ALG13
   PMID 16100110
   ALG14 may anchor ALG13 to the ER
8. e2ae1 (biochemical reaction): GlcNAc-PP-Dol => GlcNAc2-PP-Dol
   catalyst: ALG13
   rhea 23381
9. a4a77 (biochemical reaction): Glc2Man9-GlcNac2-PP-Dol => Glc3Man9-GlcNac2-PP-Dol + Glucosyltransferase 2
deficiency (CDG-Ih)
   catalyst: ALG8
   PMID 12480927, PMID 8016100
10. ecd8d (biochemical reaction): Dolichol phosphate => Dolichol-PP
11. c9982 (biochemical reaction): Fructose 6-phosphate => Mannose 6-Phosphate + Phosphomannose-isomerase-
deficiency- CDG-Ib (CDG-1b)
   catalyst: MPI
   rhea 12358
12. e8e76 (biochemical reaction): Man9-GlcNac2-PP-Dol => GlcMan9-GlcNac2-PP-Dol + Glucosyltransferase-1-
deficiency-CDG-Ic (CDG1c)
   catalyst: ALG6
   rhea 30636, PMID 21334936
13. ed165 (biochemical reaction): GlcNAc2-PP-Dol => ManGlcNAc2-PP-Dol
 + Mannosyltransferase-
1-deficiency-CDG-Ik

   catalyst: ALG1
   rhea 13866
14. a44ed (biochemical reaction): Mannose 6-Phosphate => Mannose 1-phosphate + Phosphomannomutase-2-
deficiency- CDG-Ia (CDG-1a)
   catalyst: PMM2
   rhea 11142, PMID 17166182, PMID 11058895, PMID 10527672
15. bf513 (biochemical reaction): ManGlcNAc2-PP-Dol
 => Man2GIcNAc2PP-Dol + Mannosyltransferase-
2-deficiency-CDG-Ii
   catalyst: ALG2
   rhea 29516
16. fd073 (biochemical reaction): Glc3Man9-GlcNac2-Prot => Glc2Man9-GlcNac2-Prot + Glucosidase-1-
deficiency- CDG-IIb (CDG-2b) + beta-D-glucose
   catalyst: MOGS
   rhea 55989, PMID 10788335
17. ba20c (biochemical reaction): GlcMan9-GlcNac2-PP-Dol => Glc2Man9-GlcNac2-PP-Dol + Glucosyltransferase 2
deficiency (CDG-Ih)
   catalyst: ALG8
   rhea 31308, PMID 12480927, PMID 8016100
18. f365b (biochemical reaction): Man3GIcNAc2-PP-Dol => Man4GIcNAc2-PP-Dol + Mannosyltransferase4-
5-deficiency (ALG11-CDG-Ip)
   catalyst: ALG11
   rhea 29524
19. id732b084 (biochemical reaction): GlcNAc-PP-Dol => GlcNAc2-PP-Dol + UDP-GlcNac:Dol-P-GlcNac-
P-transferase deficiency - Ij

   catalyst: DPAGT1
   rhea 23381
   Added same Rhea ID as for reaction catalyzed through ALG13, however, DPAGT1 is not linked to this interaction in Rhea or UniProt.
20. ff5a2: Man5-GlcNac2-PP-Dol => Man6-GlcNac2-PP-Dol + Dol-P-Man utilization 
1 deficiency (CDG-1f) + GDP-Man:Dol-Pmannosyl-
transferase-3 -deficiency
   catalysts: DPM3, MPDU1
   modifier: Dol-P-Man
   PMID 11733556, PMID 19576565
21. bef32 (biochemical reaction): Polyprenol => Dolichol + Steroid 5 alpha-reductase 2 deficiency
   catalyst: SRD5A3

   rhea 34281
22. d0f4b (biochemical reaction): Man6-GlcNac2-PP-Dol => Man7-GlcNac2-PP-Dol + Mannosyltransferase 7-9 
deficiency (CDG-II)
   catalyst: ALG9
   PMID 15987956
23. d0abd: DPM2 => DPM3
   PMID 10835346
24. ce341 (biochemical reaction): Dolichol => Dolichol phosphate + Dolichol kinase deficiency - CDG - Im
   catalyst: DOLK
   rhea 13134
25. c966c (biochemical reaction): Man3-GlcNac4-Prot => Gal2Man3-GlcNac4-Prot + Beta-1,4-galactosyltransferase-
1-deficiency-CDG-IId (CDG-2d)
   catalyst: B4GALT1
   PMID 11901181
26. ba231 (biochemical reaction): Gal2Man3-GlcNac4-Prot => Sia2Gal2Man3-GlcNac4-Prot
27. fa908 (biochemical reaction): Mannose 1-phosphate => GDP-mannose
   catalyst: GMPPB
   rhea 15230
28. id17ad63cf (biochemical reaction): Dolichol-PP => GlcNAc-PP-Dol + UDP-GlcNac:Dol-P-GlcNac-
P-transferase deficiency - Ij

   catalyst: DPAGT1
   rhea 13290, PMID 29459785
29. d4f81: Glc3Man9-GlcNac2-PP-Dol => Glc3Man9-GlcNac2-Prot + Oligosaccharyl-transferase
-subunit-tusc-3-deficiency  + Magnesium transporter 1
deficiency (MAGT1-CDG)
   catalysts: 30.16, TUSC3
   PMID 12887896, PMID 24685145, PMID 18455129
30. d6339 (catalysis): Man3-GlcNac3-Prot => SiaGalMan3-GlcNac3-Prot
31. id325af368 (biochemical reaction): Man5GIcNAc2-PP-Dol + dolichyl 
beta-D-mannosyl 
phosphate [default] => Man5-GlcNac2-PP-Dol + dolichyl 
phosphate [default] + Mannosyltransferase6 
deficiency (CDG-Ic)
   catalyst: ALG3
   rhea 29528, PMID 10581255
32. d7992 (biochemical reaction): Man3-GlcNac3-Prot + UDP-N-acetyl
alpha-D-glucosamine  => Man3-GlcNac4-Prot + N-acetylglucosaminyltransferase 2
deficiency (CDG-IIa) + UDP
   catalyst: MGAT2
   rhea 12942, PMID 6366476, PMID 7635144, PMID 29666272, PMID 8808595, PMID 11228641
33. c974d: DPM2 => DPM1
   PMID 10835346
34. e013e (catalysis): Glc2Man9-GlcNac2-Prot => Man3-GlcNac3-Prot
35. ce68f (biochemical reaction): Man7-GlcNac2-PP-Dol => Man8-GlcNac2-PP-Dol + Mannosyltransferase-8-
deficiency-CDG-Ig (CDG-1g)
   catalyst: ALG12
   rhea 29536, PMID 12217961